Organism: Rickettsia africae (strain ESF-5)

Sub-pathway: menaquinol from 1,4-dihydroxy-2-naphthoate
Step 2 of 2: Ubiquinone/menaquinone biosynthesis C-methyltransferase UbiE, gene ubiE (RAF_ORF0941), UniProt C3PLF4, EC 2.1.1.163, 2.1.1.201
  a 2-demethylmenaquinol + S-adenosyl-L-methionine = a menaquinol + S-adenosyl-L-homocysteine + H(+) [RHEA:42640]
  a 2-methoxy-6-(all-trans-polyprenyl)benzene-1,4-diol + S-adenosyl-L-methionine = a 5-methoxy-2-methyl-3-(all-trans-polyprenyl)benzene-1,4-diol + S-adenosyl-L-homocysteine + H(+) [RHEA:28286]
  Evidence for the pathway: by sequence model

Pathway: menaquinone biosynthesis (quinol/quinone metabolism) in Rickettsia africae (strain ESF-5).
